Pathway: NAD(+) biosynthesis
Organism: Pyrobaculum arsenaticum (strain DSM 13514 / JCM 11321 / PZ6)

Class: Cofactor biosynthesis

Sub-pathway: NAD(+) from nicotinamide D-ribonucleotide
Step 1 of 1: Nicotinamide-nucleotide adenylyltransferase, gene Pars_0405, UniProt A4WHY9, EC 2.7.7.1
  beta-nicotinamide D-ribonucleotide + ATP + H(+) = diphosphate + NAD(+) [RHEA:21360]
  Location: Cytoplasm
  Evidence for the pathway: by sequence model
